Causal activity model. Organism: Homo sapiens.

1. tyrosine 3-monooxygenase activity, enabled by TH [direct assay: PMID 1680128, PMID 17391063]
   L-tyrosine zwitterion => L-dopa zwitterion [PMID 10358021]
   part of: dopamine biosynthetic process [PMID 17391063]

2. L-dopa decarboxylase activity, enabled by DDC [sequence similarity: GO_REF:0000024]
   L-dopa zwitterion => dopaminium(1+) [PMID 29037755]
   part of: dopamine biosynthetic process [GO_REF:0000024]

Gene products: DDC, TH

Model: Dopamine biosynthesis (Human).